Gtf2b (MGI:MGI:2385191)
GO-CAM causal activity model. Organism: Mus musculus.

Annotated activities:
- Gtf2b has DNA binding [PMID 18722179]
- Gtf2b has promoter-specific chromatin binding; occurs in liver [PMID 22323595]
- Gtf2b has protein binding; input Gpbp1 [PMID 14612417]
Other statements:
- Gtf2b (located in nucleus) [PMID 18722179]